HARS1 (histidyl-tRNA synthetase)
Signalling relations curated in SPIKE. Organism: Homo sapiens.

Interacts with: TNIK (Y2H) [PMID 17145710]; TRAF6 (Y2H) [PMID 17145710]; TARS1 (IP) [PMID 16189514]; EEF1G (IP) [PMID 16189514]; EEF1B2 (IP) [PMID 16189514]; CFL1 (IP) [PMID 16713569]; RPL5 (IP) [PMID 16189514]